Kinetic measurements of one enzymatic reaction
Nicotiana tabacum: cystathionine gamma-synthase (EC 2.5.1.48), CGS1 (Q9ZPL5). Source: Cloning, purification and characterisation of cystathionine gamma-synthase from Nicotiana tabacum (PMID 10595588).
  forward direction; cofactor Pyridoxal phosphate; recombinant; pH 7.5, 22 °C; Km(Sodium sulfide) 0.00055 M, concentration(Sodium sulfide) 0 to 0.001 M, concentration(Pyridoxal phosphate) 0.0001 M, Vmax 3.583e-05 mol s^-1 g^-1, concentration(O-Phospho-L-homoserine) 0.01 M

Reaction: O-Phospho-L-homoserine + Sodium sulfide <-> L-Homocysteine + Sodium phosphate (SABIO-RK)